3-Methoxytyramine (cpd03316) in ModelSEED biochemistry

formula C9H14NO2, charge 1, mass 168.0; SMILES COc1cc(CC[NH3+])ccc1O; InChIKey DIVQKHQLANKJQO-UHFFFAOYSA-O

Synonyms: methoxytyramine

KEGG C05587; MetaCyc CPD-7650; BiGG 3moxtyr

Formed in:
- S-Adenosyl-L-methionine + Dopamine <=> S-Adenosyl-homocysteine + H+ + 3-Methoxytyramine (rxn02994, EC 2.1.1.6)
Consumed in:
- H2O + O2 + 3-Methoxytyramine => NH3 + H2O2 + 3-Methoxy-4-hydroxyphenylacetaldehyde (rxn03342, EC 1.4.3.4)
- 3-Methoxytyramine + Betalamic acid <=> H2O + 3-Methoxytyramine-betaxanthin (rxn15811)